RHEA:48992: 1,3,7-trimethyluric acid 5-monooxygenase

Enzyme classification: EC 1.14.13.212, 1,3,7-trimethyluric acid 5-monooxygenase
Equation: 1,3,7-trimethylurate + NADH + O2 + H(+) = 1,3,7-trimethyl-5-hydroxyisourate + NAD(+) + H2O
Left side:
- 1,3,7-trimethylurate [1,3,7-trimethyluric acid]: CHEBI:691622; formula C8H10N4O3, charge 0; SMILES Cn1c(=O)c2c([nH]c(=O)n2C)n(C)c1=O
- NADH [NADH(2−)]: CHEBI:57945; formula C21H27N7O14P2, charge -2; SMILES NC(=O)C1=CN([C@@H]2O[C@H](COP(=O)([O-])OP(=O)([O-])OC[C@H]3O[C@@H](n4cnc5c(N)ncnc54)[C@H](O)[C@@H]3O)[C@@H](O)[C@H]2O)C=CC1
- O2 [dioxygen]: CHEBI:15379; formula O2, charge 0; SMILES O=O
- H(+) [hydron]: CHEBI:15378; formula H, charge 1; SMILES [H+]
Right side:
- 1,3,7-trimethyl-5-hydroxyisourate [1,3,7-trimethyl-5-hydroxyisouric acid]: CHEBI:90885; formula C8H10N4O4, charge 0; SMILES CN1C(=O)N(C)C2=NC(=O)N(C)C2(O)C1=O
- NAD(+) [NAD(1−)]: CHEBI:57540; formula C21H26N7O14P2, charge -1; SMILES NC(=O)c1ccc[n+]([C@@H]2O[C@H](COP(=O)([O-])OP(=O)([O-])OC[C@H]3O[C@@H](n4cnc5c(N)ncnc54)[C@H](O)[C@@H]3O)[C@@H](O)[C@H]2O)c1
- H2O [water]: CHEBI:15377; formula H2O, charge 0; SMILES O
Reaction SMILES (left to right): CN1C(=O)C2=C(NC(=O)N2C)N(C)C1=O.NC(=O)C1=CN([C@@H]2O[C@H](COP(=O)([O-])OP(=O)([O-])OC[C@H]3O[C@@H](N4C=NC5=C4N=CN=C5N)[C@H](O)[C@@H]3O)[C@@H](O)[C@H]2O)C=CC1.O=O.[H+]>>CN1C(=O)N(C)C2=NC(=O)N(C)C2(O)C1=O.NC(=O)C1=CC=C[N+]([C@@H]2O[C@H](COP(=O)([O-])OP(=O)([O-])OC[C@H]3O[C@@H](N4C=NC5=C4N=CN=C5N)[C@H](O)[C@@H]3O)[C@@H](O)[C@H]2O)=C1.[H]O[H]
Status: approved, chemically balanced.
Gene Ontology function: GO:0102613 trimethyluric acid monooxygenase activity
Cross-references: MetaCyc RXN-15454; KEGG R11153

Enzymes curated in Swiss-Prot (1 proteins, 1 organisms):
- Pseudomonas sp. (strain CBB1): tmuM, 1,3,7-trimethyluric acid 5-monooxygenase (I7ASS7; physiological direction left-to-right; experimental; PMID:22609920)

Literature: PMID:25678373, PMID:22609920
